Amide Bond Bioisosteres: Strategies, Synthesis, and Successes
Amide Bond Bioisosteres: Strategies, Synthesis, and Successes. Shikha Kumari, et al. J Med Chem. ;63(21):12290-12358. PMC7666045, SF40

Synthetic Pathway To Obtain the Fluoroalkene Peptidomimetic Compound 283
